An enzyme

## Reaction
  N-feruloylglycine + H2O = ferulate + glycine

## Reactions in KEGG
  N-Feruloylglycine + H2O <=> Ferulate + Glycine (R03579)

## Substrates
  N-feruloylglycine; H2O

## Products
  ferulate; glycine

Name of this enzyme: N-feruloylglycine deacylase
EC 3.5.1.71
Class: Hydrolases > Acting on carbon-nitrogen bonds, other than peptide bonds > In linear amides
Systematic name: N-feruloylglycine amidohydrolase
Also called: N-feruloylglycine hydrolase

## Comment
  Hydrolyses a range of L-amino acids from the cinnamoyl and substituted cinnamoyl series. Not identical with EC 3.5.1.14 aminoacylase.

## History
  EC 3.5.1.71 created 1992

## References
  Martens M et al. N-Feruloylglycine amidohydrolase from barley seeds and isolated barley embryos. Phytochemistry 27:2457-2463 (1988)
  Martens M et al. Characteristics and specificity of purified N-feruloylglycine amidohydrolase from isolated barley embryos. Phytochemistry 27:2465-2475 (1988)
